Dinoprost
Cricetulus griseus, Comparative Toxicogenomics Database, MeSH D015237

Interactions in context:
- CBR3 protein results in increased oxidation of Dinoprost (PMID 18983989)
- [CBR3 protein results in increased oxidation of Dinoprost] which results in increased chemical synthesis of 15-ketoprostaglandin F2alpha (PMID 18983989)
- [CBR3 protein results in increased oxidation of Dinoprost] which results in increased chemical synthesis of Dinoprostone (PMID 18983989)
- [CBR3 protein results in increased reduction of Dinoprostone] which results in increased chemical synthesis of Dinoprost (PMID 18983989)
- CHCR1 protein results in increased oxidation of Dinoprost (PMID 18983989)
- [CHCR1 protein results in increased oxidation of Dinoprost] which results in increased chemical synthesis of 15-ketoprostaglandin F2alpha (PMID 18983989)
- [CHCR1 protein results in increased oxidation of Dinoprost] which results in increased chemical synthesis of Dinoprostone (PMID 18983989)
- [CHCR1 protein results in increased reduction of Dinoprostone] which results in increased chemical synthesis of Dinoprost (PMID 18983989)
- CHCR2 protein results in increased oxidation of Dinoprost (PMID 18983989)
- [CHCR2 protein results in increased oxidation of Dinoprost] which results in increased chemical synthesis of 15-ketoprostaglandin F2alpha (PMID 18983989)
- [CHCR2 protein results in increased oxidation of Dinoprost] which results in increased chemical synthesis of Dinoprostone (PMID 18983989)
- [CHCR2 protein results in increased reduction of Dinoprostone] which results in increased chemical synthesis of Dinoprost (PMID 18983989)
